Coenzyme A biosynthesis in Bacillus cereus (strain ATCC 14579 / DSM 31 / CCUG 7414 / JCM 2152 / NBRC 15305 / NCIMB 9373 / NCTC 2599 / NRRL B-3711)

Class: Cofactor biosynthesis

Sub-pathway: CoA from (R)-pantothenate
Step 1 of 5: Type II pantothenate kinase, gene coaW (BC_2898), UniProt Q81C81, EC 2.7.1.33
  (R)-pantothenate + ATP = (R)-4'-phosphopantothenate + ADP + H(+) [RHEA:16373]
  Location: Cytoplasm
  Function: Catalyzes the phosphorylation of pantothenate (Pan), the first step in CoA biosynthesis.
  Evidence for the pathway: by sequence model
Step 1 of 5: Type III pantothenate kinase, gene coaX (BC_0073), UniProt Q81J81, EC 2.7.1.33
  (R)-pantothenate + ATP = (R)-4'-phosphopantothenate + ADP + H(+) [RHEA:16373]
  Cofactors: NH4(+), K(+)
  Location: Cytoplasm
  Evidence for the pathway: by sequence model
Step 4 of 5: Phosphopantetheine adenylyltransferase, gene coaD (BC_3929), UniProt Q819P1, EC 2.7.7.3
  (R)-4'-phosphopantetheine + ATP + H(+) = 3'-dephospho-CoA + diphosphate [RHEA:19801]
  Cofactors: Mg(2+)
  Location: Cytoplasm
  Function: Reversibly transfers an adenylyl group from ATP to 4'-phosphopantetheine, yielding dephospho-CoA (dPCoA) and pyrophosphate.
  Evidence for the pathway: by sequence model
Step 5 of 5: Dephospho-CoA kinase, gene coaE (BC_4584), UniProt Q817G7, EC 2.7.1.24
  3'-dephospho-CoA + ATP = ADP + CoA + H(+) [RHEA:18245]
  Location: Cytoplasm
  Function: Catalyzes the phosphorylation of the 3'-hydroxyl group of dephosphocoenzyme A to form coenzyme A.
  Evidence for the pathway: by sequence model
